Candidate Homo sapiens genes, from OCR of the figure and alias matching: CBL, CUBN, MTHFD1, PRSS1, MMADHC, MTHFR, SLC46A1, AMN, ABCD4, MMACHC, MMAA, LMBRD1, DHFR2, DHFR, ABCC1, PNPO, CTRB2, MTHFD1L, MTHFD2, TCN2, CTRC, SLC25A32, AOX1, MRI1, NNMT, CTH, CBS, TPMT, COMT, ADO, SLC44A1, GSTO1, GCLM, ENOPH1, TRMT112, ADI1, HLA-DRB1, MAP2K7, TRAF1, CDC42, TAB2, MITF, RAC1, FOS, PTK2, TFRC, MAP2K1, AKT2, MAP2K6, TNFSF11, MCOLN1, TRAF2, LYN, MTOR, PAPSS2, NFKBIA, TCIRG1, CALCR, CTSK, FHL2, PIK3R2, RELB

Caption: Pathway annotation analysis of AVNFH patient cartilage transcriptomics and RANKL induced osteoclastogenesis transcriptomics. (A–C) Metabolism of water soluble vitamins and cofactors pathway sub networks showing differentially regulated genes belonging to (A) folate metabolism, (B) vitamin B6, (C) vitamin B12. (D) Phase II conjugation of compounds sub network showing methylation pathway. (E,F) Metabolism of amino acids and derivatives sub networks showing (E) degradation of cysteine and Homocysteine pathway and (F) choline catabolism pathway (red—upregulated genes; blue—downregulated genes). (G) Summary of findings showing defective vitamin metabolism could lead to Homocysteine accumulation. (H) RANKL/RANK signaling in AVNFH transcriptomics. (I) Iron uptake and transport pathway in RANKL induced osteoclastogenesis transcriptomics.
Paper: Systems analysis of avascular necrosis of femoral head using integrative data analysis and literature mining delineates pathways associated with disease. Ashwin Ashok Naik, et al. Sci Rep. 2020;10:18099. PMC7581770, F2
Pathway figure: Pathway annotation analysis of AVNFH patient cartilage transcriptomics and RANKL induced osteoclastogenesis transcriptomics
